Contribution of Oxidative Stress and Impaired Biogenesis of Pancreatic Beta-Cells to Type 2 Diabetes
Contribution of Oxidative Stress and Impaired Biogenesis of Pancreatic β-Cells to Type 2 Diabetes. Petr Ježek, et al. Antioxid Redox Signal. 2019 Oct 1;31(10):722-751. PMC6708273, F6

Identity checks in β-cell involving IRS-1 and KATP triggering pathway. Based on the model suggested by Swisa et al. (, , ), the scheme summarizes possible existence of H2O2-mediated self-checking of the β-cell identity by its proper GSIS function under which cytosolic H2O2 formation is probably elevated. The elevated H2O2 substantiates redox signaling, which by yet unknown means provides benefits to β-cell “well-being.” The “wrong” or “incorrect” signal is obtained if the impaired GSIS or other β-cell functions stop such a redox signaling. These benefits may be obtained in parallel by a putative autocrine insulin, autocrine IGF, and paracrine and endocrine GLP-1 (GIP) signaling. Insulin and IGF signaling meets at the IRS signaling promoting transcription and translation of Pax6, a master factor, which further stimulates the expression of the β-cell identity genes (Pdx, MafA, Nkx6.1), which consequently maintain proper function of β-cell, especially intact expression of preproinsulin gene and proteins of insulin granules. GIP, gastric inhibitory polypeptide; GLP-1, glucagon-like peptide 1; IGF, insulin-like growth factor; IRS, insulin receptor substrate; Pdx, pancreatic and duodenal homeobox.

Candidate Homo sapiens genes, from OCR of the figure and alias matching: PDK1, GRB2, MTOR, PAX6, MAFA, MYC
